# TNF
Type: protein
Organism: Homo sapiens
Identifier: P01375
Protein name: Tumor necrosis factor

Targets:
- TNF up-regulates AKT (protein family) (indirect). PMID 11287630
- TNF up-regulates AKT1 (indirect). PMID 11287630
- TNF up-regulates AKT2 (indirect). PMID 11287630
- TNF up-regulates ARDS (phenotype) (indirect). PMID 32446778
- TNF up-regulates Angiogenesis (phenotype) (indirect). PMID 17326328
- TNF up-regulates Demyelination (phenotype) (indirect). PMID 24507514
- TNF up-regulates the activity of GCH1 (indirect). PMID 9204951
- TNF up-regulates Inflammation (phenotype) (indirect). PMID 18231581
- TNF up-regulates the activity of Inflammation (phenotype) (indirect). PMID 23685857
- TNF up-regulates the activity of MAPK14 (indirect). PMID 16813528
- TNF up-regulates MPO-ANCA (complex) (indirect). PMID 15972951
- TNF up-regulates the activity of NfKb-p65/p50 (complex) (indirect). PMID 8530143
- TNF up-regulates the activity of PI3K (complex) (indirect). PMID 10485710
- TNF up-regulates the activity of PIK3CA (indirect). PMID 10485710
- TNF up-regulates PIK3CB (indirect). PMID 10485710
- TNF up-regulates PIK3CD (indirect). PMID 10485710
- TNF up-regulates REL (indirect). PMID 10823840
- TNF up-regulates the activity of SCN10A (indirect). PMID 26112872
- TNF up-regulates the activity of SCN11A (indirect). PMID 26112872
- TNF up-regulates the activity of SCN1A (indirect). PMID 26112872
- TNF up-regulates the activity of SCN2A (indirect). PMID 26112872
- TNF up-regulates the activity of SCN3A (indirect). PMID 26112872
- TNF up-regulates the activity of SCN4A (indirect). PMID 26112872
- TNF up-regulates the activity of SCN5A (indirect). PMID 26112872
- TNF up-regulates the activity of SCN8A (indirect). PMID 26112872
- TNF up-regulates the activity of SCN9A (indirect). PMID 26112872
- TNF down-regulates Adipogenesis (phenotype) (indirect). PMID 21514273
- TNF down-regulates IRS1 (indirect). PMID 11287630
- TNF destabilizes LZTR1 (indirect). PMID 16356934
- TNF up-regulates PIK3CG by binding. PMID 10485710
- TNF up-regulates the activity of TNFRSF1A by binding. PMID 17151142, PMID 14732063, PMID 21133840, PMID 23070005, PMID 10634209, PMID 11502070
- TNF up-regulates the activity of TNFRSF1B by binding. PMID 14732063, PMID 17151142, PMID 12040173
- TNF up-regulates TNFRSF21 by binding. PMID 9714541
- TNF increases the expression of CTSK by transcriptional regulation (indirect). PMID 11920402
- TNF increases the expression of HES1 by transcriptional regulation (indirect). PMID 22190977
- TNF increases the expression of IL6 by transcriptional regulation (indirect). PMID 32446778
- TNF increases the expression of JAG2 by transcriptional regulation (indirect). PMID 14586405
- TNF increases the expression of NOD2 by transcriptional regulation (indirect). PMID 18647246
- TNF increases the expression of NOTCH1 by transcriptional regulation (indirect). PMID 14586405
- TNF increases the expression of NOTCH4 by transcriptional regulation (indirect). PMID 14586405
- TNF increases the expression of RIPK2 by transcriptional regulation (indirect). PMID 18647246
- TNF increases the expression of SCN10A by transcriptional regulation (indirect). PMID 26112872
- TNF increases the expression of SCN11A by transcriptional regulation (indirect). PMID 26112872
- TNF increases the expression of SCN1A by transcriptional regulation (indirect). PMID 26112872
- TNF increases the expression of SCN2A by transcriptional regulation (indirect). PMID 26112872
- TNF increases the expression of SCN3A by transcriptional regulation (indirect). PMID 26112872
- TNF increases the expression of SCN4A by transcriptional regulation (indirect). PMID 26112872
- TNF increases the expression of SCN5A by transcriptional regulation (indirect). PMID 26112872
- TNF increases the expression of SCN8A by transcriptional regulation (indirect). PMID 26112872
- TNF increases the expression of SCN9A by transcriptional regulation (indirect). PMID 26112872
- TNF increases the expression of SERPINA3 by transcriptional regulation (indirect). PMID 11027208
- TNF increases the expression of SNAI2 by transcriptional regulation (indirect). PMID 20509143
- TNF represses the expression of BMP4 by transcriptional regulation (indirect). PMID 17350185
- TNF represses the expression of COMT by transcriptional regulation (indirect). PMID 19291302
- TNF represses the expression of DIO (protein family) by transcriptional regulation (indirect). PMID 9397972
- TNF represses the expression of DIO1 by transcriptional regulation (indirect). PMID 9397972
- TNF represses the expression of DNAH10 by transcriptional regulation (indirect). PMID 31836722
- TNF represses the expression of LPL by transcriptional regulation (indirect). PMID 3063839, PMID 16106106
- TNF down-regulates the activity of MC1R by transcriptional regulation (indirect). PMID 9767234
- TNF represses the expression of SCNN1A by transcriptional regulation (indirect). PMID 16877633